Effect of VEN incubation on gene expression of apoptotic signaling cascades in SEM (upper panel) and RS4;11 cells (lower panel)
Effective tumor cell abrogation via Venetoclax-mediated BCL-2 inhibition in KMT2A-rearranged acute B-lymphoblastic leukemia. Anna Richter, et al. Cell Death Discov. 2022;8:302. PMC9249764, F4

Gene expression was assessed by targeted RNA sequencing and analyzed using Transcriptome Analysis Console 4.0 software. The WikiPathways plugin was applied to generate pathway maps of genes involved in apoptotic signaling. Green and red colored gene boxes indicate up- and down-regulation following VEN incubation, respectively and darker shades symbolize stronger effects. Genes with average of less than 50 total reads were excluded to justify biological significance (marked as filtered out).

Possible Homo sapiens genes, matched automatically to the figure's text: LTA, TNFRSF25, TRADD, BIRC2, CHUK, IKBKB, IKBKG, NFKBIE, NFKBIA, NFKB1, RELA, TNFRSF21, TRAF2, TNFSF10, TNFRSF18, MAP3K1, MAP2K4, HELLS, TNF, BCL2L1, MCL1, MDM2, BCL2L2, BCL2, BAX, TP53, BAD, MYC, CFLAR, BCL2L11, FADD, BID, CYCS, PMAIP1, BOK, BOC, DIABLO, FAS, CASP2, IRF2, IRF3, IRF4, IGF1R, IGF2, IRF7
